Nur regulon
Streptomyces avermitilis MA-4680, RegPrecise 3

Biological process: Nickel homeostasis
Effector: Nickel ion, (Ni2+)
Regulator family: FUR
Regulator locus tag: SAV_4029
Regulog: Nur - Streptomycetaceae
Regulator type: Transcription factor
Size: 4 genes in 2 operons
Method: comparative genomics reconstruction; positions are relative to the first gene's start codon

Regulated operons:
Operon sodF
  Site: CTTGCAAGCACTTTGCAAT at -41 (score 5.7)
  sodF (SAV_5413): Superoxide dismutase [Fe-Zn] (EC 1.15.1.1), nickel-independent isozyme
Operon nikMN-nikiQ-nikO
  Site: CTTGCAAGGCATTCGCAAC at -38 (score 5.8)
  nikMN (SAV_3606): Substrate-specific component NikM of nickel ECF transporter / Additional substrate-specific component NikN of nickel ECF transporter
  nikiQ (SAV_3607): Transmembrane component NikQ of energizing module of nickel ECF transporter
  nikO (SAV_3608): ATPase component NikO of energizing module of nickel ECF transporter
